Mitochondrial pathway: MICOS complex
Species: Homo sapiens
Database: MitoCarta3.0 (Rath et al. 2021, PMID:33174596)
Parent terms: is a Cristae formation

Members (7):
- APOO (apolipoprotein O): (inner membrane)
- APOOL (apolipoprotein O like): (inner membrane)
- CHCHD3 (coiled-coil-helix-coiled-coil-helix domain containing 3): (inner membrane)
- CHCHD6 (coiled-coil-helix-coiled-coil-helix domain containing 6): (inner membrane)
- IMMT (inner membrane mitochondrial protein): (inner membrane)
- MICOS10 (mitochondrial contact site and cristae organizing system subunit 10): (inner membrane)
- MICOS13 (mitochondrial contact site and cristae organizing system subunit 13): (inner membrane)
